Curated lipid reactions of one Homo sapiens enzyme (SwissLipids):

- 1-hexadecanoyl-2-(5Z,8Z,11Z,14Z-eicosatetraenoyl)-sn-glycero-3-phosphoethanolamine + H2O => H+ + (5Z,8Z,11Z,14Z)-eicosatetraenoate + 1-hexadecanoyl-sn-glycero-3-phosphoethanolamine [RHEA:40432]
- H2O + 1-hexadecanoyl-2-(9Z,12Z-octadecadienoyl)-sn-glycero-3-phosphoethanolamine => 1-hexadecanoyl-sn-glycero-3-phosphoethanolamine + (9Z,12Z)-octadecadienoate + H+ [RHEA:40816]
- 1-hexadecanoyl-2-(5Z,8Z,11Z,14Z-eicosatetraenoyl)-sn-glycero-3-phosphocholine + H2O => 1-hexadecanoyl-sn-glycero-3-phosphocholine + H+ + (5Z,8Z,11Z,14Z)-eicosatetraenoate [RHEA:40428]
- H2O + 1-hexadecanoyl-2-(9Z,12Z-octadecadienoyl)-sn-glycero-3-phosphocholine => H+ + (9Z,12Z)-octadecadienoate + 1-hexadecanoyl-sn-glycero-3-phosphocholine [RHEA:40812]

The entry described above is PLA2G3 (Group 3 secretory phospholipase A2, Q9NZ20), Homo sapiens.